Slco1a1 (MGI:MGI:1351891)
GO-CAM causal activity model. Organism: Mus musculus.

Annotated activities:
- Slco1a1 acts causally upstream of or within transmembrane transport [direct assay: PMID 10600646]
- Slco1a1 has transmembrane transporter activity [direct assay: PMID 10600646]
Other statements:
- Slco1a1 (located in basolateral plasma membrane) [direct assay: PMID 12951053]
- Slco1a1 (located in membrane) [direct assay: PMID 11279518]
- Slco1a1 (located in plasma membrane) [direct assay: PMID 12951053]